4-iodine-benzo(b)thiophene-2-carboxamidine
organism not stated, Comparative Toxicogenomics Database, MeSH C097398

4-iodine-benzo(b)thiophene-2-carboxamidine results in decreased activity of protein:
- PLAU (PMID 16430655)
